Organism: Caulobacter segnis ATCC 21756
Source: RegPrecise 3
Regulator type: Transcription factor
Regulation mode: activator
Size: 1 genes in 1 operons
Method: comparative genomics reconstruction; positions are relative to the first gene's start codon

Regulated operons:
- fixK. Sites: TAAAGGGGCGGCGCATAA at -112 (score 4.6); TTAGGCGGCCCCCCCGAA at -70 (score 5.4). Genes: fixK (Cseg_3612): Nitrogen fixation and oxygen response transcriptional regulator FixK, Crp family.

Regulon: FixJ regulon
Biological process: Oxidative stress response
Effector: Oxygen
Regulator family: LuxR
Regulator locus tag: Cseg_3610
Regulog: FixJ - Caulobacterales
